Saiga tatarica horn
KEGG drug D09516
Also called: Antelopis cornu

## Properties
  Source: Saiga tatarica, Gazella subgutturosa, Gazella gutturosa, Gazella prewalskii, Gazella, Procapra picticaudata, Pantholops hodgsonii, Naemorhedus goral
  Component: Calcium phosphate, Insoluble inorganic salt, Keratin

## Efficacy
  Antipyretic, Antispasmodic, Sedative

## Classification
  Risk category of Japanese OTC drugs > Third-class OTC drugs > Crude drugs > Saiga horn
  Crude drugs > Animals > Mammals

## Comment
  Bovidae Saiga tatarica horn
  Others: Bovidae Gazella subgutturosa, Gazella gutturosa, Gazella prewalskii, Procapra picticaudata, Pantholops hodgsonii, Naemorhedus goral horn

## Cross-references
  PubChem: 96026196
